Candidate Homo sapiens genes, from OCR of the figure and alias matching: CD47, SRC, TRIO, RAC1
Candidate Mus musculus genes, from OCR of the figure and alias matching: Tsp1, Cd47, Src, Trio, Rac1

Caption: Both pathways are dependent upon a SFK, possibly Src. The β1 integrin-activated pathway involves PI3-K while the αvβ3-activated pathway involves CD47 and Rac1 signaling mediated by the GEF Trio. CD47 activation by TSP1 containing the carboxy-terminal sequence found in peptide 4N1K (RFYVVMWK) may be an important regulator of CLAN formation. Convergence of the two pathways could potentially occur at two points. The β1 integrin pathway might also signal through Rac1, but via activation of a Rac1 GEF distinct from Trio. Alternatively, PI-3K could bypass Rac1 completely and the two pathways would converge at a different downstream effector to promote CLAN formation.
Paper: Distinct β1 and β3 integrin pathways converge to regulate cross-linked actin network (CLAN) formation in human trabecular meshwork (HTM) cells. Mark S. Filla, et al. Invest Ophthalmol Vis Sci. ;50(12):5723-5731. PMC3003706, F7
Pathway figure: Distinct B1 and B3 integrin pathways converge to regulate cross-linked actin network (CLAN) formation in human trabecular meshwork (HTM) cells
